Organism: Homo sapiens

Steps, following the curated links (steps without a link are placed after those that make their inputs):

1. LKB1 forms a trimeric complex with STRAD and MO25
Inputs: STK11 + MO25 + STRAD
Outputs: LKB1:STRAD:MO25
Location: cytosol
Upon complex formation with STRAD and MO25, LKB1 (also known as serine/threonine kinase 11, STK11) is mostly cytosolic. LKB1 attains 20x activity towards the substrates belonging to the subfamily of AMPK-like kinases (5'AMP-activated protein kinases).
Where:
  MO25 = any of CAB39, CAB39L
  STRAD = any of STRADA, STRADB
  LKB1:STRAD:MO25 = complex of STK11, MO25, STRAD
Evidence (PubMed): 14517248, 12805220
Next: step 2

2. Activation of cytosolic AMPK by phosphorylation
Inputs: AMPK heterotrimer + ATP
Outputs: ADP + p-AMPK heterotrimer
Location: cytosol
Catalyst: LKB1:STRAD:MO25, protein serine/threonine kinase activity (active unit: STK11) (EC 2.7.11.-)
Activated by: AMP
The AMP-activated protein kinase (AMPK) is a highly conserved heterotrimeric kinase complex composed of a catalytic (alpha) subunit and two regulatory (beta and gamma) subunits. AMPK is activated under conditions of energy stress, when intracellular ATP levels decline and intracellular AMP increases, such as during nutrient deprivation or hypoxia (Hardie 2007). Upon energy stress, AMP directly binds to tandem repeats of cystathionine-beta-synthase (CBS) domains in the AMPK gamma subunit. Binding of AMP is thought to prevent dephosphorylation of the critical activation loop threonine in the alpha subunit (Hardie 2007). The phosphorylation of the activation loop threonine is absolutely required for AMPK activation. Biochemical and genetic analyses in worms, flies, and mice have revealed that the serine/threonine kinase STK11 (LKB1) represents the major kinase phosphorylating the AMPK activation loop under conditions of energy stress across metazoans (Sakamoto et al. 2005, Lee et al. 2007). LKB1 phosphorylates AMPK on Thr174 of the alpha 1 subunit (or Thr172 on the alpha 2 subunit) leading to activation of AMPK if the cellular AMP/ATP ratio is sufficiently high (Hawley et al. 2003, Woods et al. 2003, Shaw et al. 2004). Signals leading to this phosphorylation event can be mediated by exercise, leptin and adiponectin, the hypothalamic-sympathetic nervous system (SNS), and alpha adrenergic receptors, as demonstrated in studies of rat and human skeletal muscle (Minoksohi et al. 2002, Kahn et al. 2005).
Where:
  AMPK heterotrimer = complex of AMPK beta, AMPK alpha, AMPK gamma
  AMPK beta = any of PRKAB1, PRKAB2
  AMPK alpha = any of PRKAA1, PRKAA2
  AMPK gamma = any of PRKAG1, PRKAG2, PRKAG3
  p-AMPK heterotrimer = complex of p-AMPK alpha, AMPK beta, AMPK gamma
  p-AMPK alpha = any of p-T172-PRKAA2, p-T183-PRKAA1
  p-T172-PRKAA2: with O-phospho-L-threonine at 172
  p-T183-PRKAA1: with O-phospho-L-threonine at 183
Evidence (PubMed): 11018120, 8779952, 14511394, 14985505, 15889149, 11797013, 17486097, 15579580, 14614828, 16054041, 17712357
Next: step 3, step 7
Leads on, in another pathway, to: pAMPK inactivates ACACB, inhibiting malonyl-CoA synthesis

3. Phosphorylated AMPK binds AMP
Inputs: AMP + p-AMPK heterotrimer
Outputs: p-AMPK heterotrimer:AMP
Location: cytosol
Catalyst: p-AMPK heterotrimer, AMP binding (active unit: AMPK gamma)
If AMP:ATP ratio rises, AMP (instead of ATP) is bound by the AMPK-gamma subunit, which inhibits the dephosphorylation of the AMPK-alpha subunit resulting in activation of AMPK. It is not clear, as of yet, whether AMP binds to unphosphorylated AMPK.
Where:
  p-AMPK heterotrimer:AMP = complex of AMP, p-AMPK heterotrimer
Evidence (PubMed): 8549768, 16943194
Next: step 4, step 6
Leads on, in another pathway, to: Phosphorylation of ChREBP at Serine 556 by AMPK; p-AMPK:AMP phosphorylates Raptor in the MTORC1 complex; pAMPK inactivates ACACB, inhibiting malonyl-CoA synthesis; AMPK phosphorylates PPARGC1A

4. p-AMPK phosphorylates TSC1:TSC2
Inputs: TSC1:TSC2 [cytosol] + ATP [cytosol]
Outputs: ADP [cytosol] + TSC1:p-S1387-TSC2 [plasma membrane]
Catalyst: p-AMPK heterotrimer:AMP [cytosol], AMP-activated protein kinase activity (EC 2.7.11.1)
Activated AMPK (phosphorylated on the alpha subunit and with AMP bound) phosphorylates TSC2 (also known as tuberin) on Ser-1387, thereby activating the GTPase activating protein (GAP) activity of the Tuberous Sclerosis Complex (TSC). The TSC tumor suppressor is a critical upstream inhibitor of the mTORC1 complex. TSC is a GTPase-activating protein that stimulates the intrinsic GTPase activity of the small G-protein Rheb. This inactivates Rheb by stimulating its GTPase activity. The GDP-bound form of Rheb loses the ability to activate the kinase activity of the mTORC1 complex (Sancak et al. 2007). Loss of TSC1 or TSC2 leads to hyperactivation of mTORC1.
Phosphorylation of TSC1 and TSC2 serves as an integration point for a wide variety of environmental signals that regulate mTORC1 (Sabatini 2006). Mitogen-activated kinases including Akt, Erk, and Rsk directly phosphorylate TSC2, leading to its inactivation by an unknown mechanism. Another Akt substrate, PRAS40, was recently shown to bind and inhibit the mTORC1 complex. Upon phosphorylation by Akt, PRAS40 no longer inhibits mTORC1 (Sancak et al. 2007; Vander Haar et al. 2007).
Where:
  TSC1:TSC2 = complex of TSC2, TSC1
  TSC1:p-S1387-TSC2 = complex of TSC1, p-S1387-TSC2
  p-S1387-TSC2: with O-phospho-L-serine at 1387
Evidence (PubMed): 17386266, 17277771, 14651849
Follows, from another pathway: Formation of TSC1:TSC2 complex
Leads on, in another pathway, to: Rheb in the MTORC1 complex hydrolyses GTP

5. RHEB in mTORC1:RHEB:GTP hydrolyses GTP
Inputs: Active mTORC1 complex [lysosomal membrane]
Outputs: mTORC1:Ragulator:Rag:GNP:RHEB:GDP [lysosomal membrane] + Pi [cytosol]
Catalyst: Active mTORC1 complex [lysosomal membrane], GTPase activity (active unit: Rheb) (EC 3.6.5.-)
Activated by: TSC1:p-S1387-TSC2 [plasma membrane]
TSC2 (in the TSC complex) functions as a GTPase-activating protein and stimulates the intrinsic GTPase activity of the small G-protein Rheb. This results in the conversion of Rheb:GTP to Rheb:GDP. GDP-bound Rheb is unable to activate mTOR (Inoki et al. 2003, Tee et al. 2003). It is not demonstrated that RHEB hydrolyzes GTP when present in the mTORC1 complex; given the low affinity of RHEB for mTOR, it may dissociate from the mTORC1 complex before TSC2 stimulates hydrolysis of GTP; TSC2 may not have access to critical residues of RHEB when present inside mTORC1.
Where:
  Active mTORC1 complex = complex of Ragulator:Rag:GNP heterodimers:mTORC1, RHEB:GTP
  Ragulator:Rag:GNP heterodimers:mTORC1 = complex of Ragulator:RagA,B:GTP:RagC,D:GDP:SLC38A9, MLST8:MTOR:RPTOR
  Ragulator:RagA,B:GTP:RagC,D:GDP:SLC38A9 = complex of SLC38A9, Ragulator:RagA,B:GTP:RagC,D:GDP
  Ragulator:RagA,B:GTP:RagC,D:GDP = complex of RagA,B:GTP:RagC,D:GDP, Ragulator
  RagA,B:GTP:RagC,D:GDP = complex of RRAGC,RRAGD:GDP, RRAGA, RRAGB:GTP
  RRAGC,RRAGD:GDP = any of RRAGC:GDP, RRAGD:GDP
  RRAGC:GDP = complex of RRAGC, GDP
  RRAGD:GDP = complex of RRAGD, GDP
  RRAGA, RRAGB:GTP = any of RRAGA:GTP, RRAGB:GTP
  RRAGA:GTP = complex of GTP, RRAGA
  RRAGB:GTP = complex of GTP, RRAGB
  Ragulator = complex of LAMTOR4, LAMTOR2, LAMTOR3, LAMTOR1, LAMTOR5
  MLST8:MTOR:RPTOR = complex of mTOR, RPTOR, mLst8
  RHEB:GTP = complex of GTP, Rheb
  mTORC1:Ragulator:Rag:GNP:RHEB:GDP = complex of RHEB:GDP, Ragulator:Rag:GNP heterodimers:mTORC1
  RHEB:GDP = complex of GDP, Rheb
Evidence (PubMed): 12869586, 12906785, 12820960
Follows, from another pathway: GTP loading by Rheb
Leads on, in another pathway, to: GTP loading by Rheb

6. AMPK phosphorylates Raptor in the mTORC1 complex
Inputs: Active mTORC1 complex [lysosomal membrane] + 2 ATP [cytosol]
Outputs: mTORC1 with p-S722,S792-RPTOR:Ragulator:Rag:GNP:RHEB:GTP [lysosomal membrane] + 2 ADP [cytosol]
Catalyst: p-AMPK heterotrimer:AMP [cytosol], AMP-activated protein kinase activity (EC 2.7.11.1)
Activated AMPK (phosphorylated on Thr172 or Thr174 and AMP bound) phosphorylates RPTOR (Raptor) on Ser722 and Ser792. These phosphorylations are required for inhibition of mTORC1 activity in response to energy stress (Gwinn et al. 2008).
Where:
  mTORC1 with p-S722,S792-RPTOR:Ragulator:Rag:GNP:RHEB:GTP = complex of mTORC1 with p-RPTOR:Ragulator:Rag:GNP, RHEB:GTP
  mTORC1 with p-RPTOR:Ragulator:Rag:GNP = complex of Ragulator:RagA,B:GTP:RagC,D:GDP:SLC38A9, MLST8:MTOR:p-S722,S792-RPTOR
  MLST8:MTOR:p-S722,S792-RPTOR = complex of mTOR, p-S722,S792-RPTOR, mLst8
  p-S722,S792-RPTOR: with O-phospho-L-serine at 722, O-phospho-L-serine at 792
Evidence (PubMed): 18439900

7. AMPK is dephosphorylated
Inputs: H2O + p-AMPK heterotrimer
Outputs: AMPK heterotrimer + Pi
Location: cytosol
Catalyst: PPM1A, protein serine/threonine phosphatase activity (EC 3.1.3.16)
Normally under low AMP:ATP conditions, the active AMPK is dephosphorylated (possibly by PP2C), and thus inactivated.
Evidence (PubMed): 8549768, 16943194

Genes (29): CAB39, CAB39L, LAMTOR1, LAMTOR2, LAMTOR3, LAMTOR4, LAMTOR5, MLST8, MTOR, PPM1A, PRKAA1, PRKAA2, PRKAB1, PRKAB2, PRKAG1, PRKAG2, PRKAG3, RHEB, RPTOR, RRAGA, RRAGB, RRAGC, RRAGD, SLC38A9, STK11, STRADA, STRADB, TSC1, TSC2

Pathway: Energy dependent regulation of mTOR by LKB1-AMPK
Reactome R-HSA-380972; GO: regulation of cell cycle (GO:0051726)

Part of: MTOR signalling

Upon formation of a trimeric LKB1:STRAD:MO25 complex, LKB1 phosphorylates and activates AMPK. This phosphorylation is immediately removed in basal conditions by PP2C, but if the cellular AMP:ATP ratio rises, this activation is maintained, as AMP binding by AMPK inhibits the dephosphorylation. AMPK then activates the TSC complex by phosphorylating TSC2. Active TSC activates the intrinsic GTPase activity of Rheb, resulting in GDP-loaded Rheb and inhibition of mTOR pathway.
Evidence (PubMed): 17613433, 17010524, 17712357